Organism: Staphylococcus aureus (strain MSSA476)

Sub-pathway: L-glutamate 5-semialdehyde from L-ornithine
Step 1 of 1: Ornithine aminotransferase 1, gene rocD1 (SAS0160), UniProt Q6GCU1, EC 2.6.1.13
  a 2-oxocarboxylate + L-ornithine = L-glutamate 5-semialdehyde + an L-alpha-amino acid [RHEA:13877]
  Cofactors: pyridoxal 5'-phosphate
  Location: Cytoplasm
  Evidence for the pathway: by sequence model
Step 1 of 1: Ornithine aminotransferase 2, gene rocD2 (SAS0827), UniProt Q6GAW9, EC 2.6.1.13
  a 2-oxocarboxylate + L-ornithine = L-glutamate 5-semialdehyde + an L-alpha-amino acid [RHEA:13877]
  Cofactors: pyridoxal 5'-phosphate
  Location: Cytoplasm
  Evidence for the pathway: by sequence model

Sub-pathway: L-proline from L-glutamate 5-semialdehyde
Step 1 of 1: Pyrroline-5-carboxylate reductase, gene proC (SAS1443), UniProt Q6G961, EC 1.5.1.2
  L-proline + NADP(+) = (S)-1-pyrroline-5-carboxylate + NADPH + 2 H(+) [RHEA:14109]
  L-proline + NAD(+) = (S)-1-pyrroline-5-carboxylate + NADH + 2 H(+) [RHEA:14105]
  Location: Cytoplasm
  Function: Catalyzes the reduction of 1-pyrroline-5-carboxylate (PCA) to L-proline.
  Evidence for the pathway: by sequence model

Pathway: L-proline biosynthesis (amino-acid biosynthesis) in Staphylococcus aureus (strain MSSA476).
